Kinetic measurements of one enzymatic reaction
Arabidopsis thaliana: With NAD(+) or NADP(+) as acceptor (EC 1.1.1), At2g29150 (Q9ZW03). Source: Substrate flexibility and reaction specificity of tropinone reductase-like short-chain dehydrogenases (PMID 24583623).
  - reverse direction; recombinant; pH 5, 30 °C; kcat 0.19 ± 0.005 s^-1, Km((-)-Menthone) 0.0004524 ± 4.13e-05 M, kcat/Km((-)-Menthone) 420 M^-1 s^-1, concentration((-)-Menthone) 1e-05 to 0.005 M, concentration(NADPH) 0.0002 M
  - forward direction; recombinant; pH 9.5, 30 °C; Km((+)-Neomenthol) 0.000113 ± 7.4e-06 M, kcat 0.02 ± 0.0003 s^-1, concentration(NADP+) 0.0002 M, concentration((+)-Neomenthol) 1e-05 to 0.005 M, kcat/Km((+)-Neomenthol) 180 M^-1 s^-1
Cochlearia officinalis: With NAD(+) or NADP(+) as acceptor (EC 1.1.1), TR (A7DY56). Source: Substrate flexibility and reaction specificity of tropinone reductase-like short-chain dehydrogenases (PMID 24583623).
  - forward direction; recombinant; pH 9.5, 30 °C; concentration((+)-Neomenthol) 1e-05 to 0.005 M, kcat 0.02 ± 0.0003 s^-1, Km((+)-Neomenthol) 2.03e-05 ± 2.9e-06 M, kcat/Km((+)-Neomenthol) 990 M^-1 s^-1, concentration(NADP+) 0.0002 M

Reaction: NADP+ + (+)-Neomenthol <-> H+ + NADPH + (-)-Menthone (SABIO-RK)